IL27RA: pathway-derived functional interactions
Reactome functional interaction network. Organism: Homo sapiens.

- IL27RA acts on [activation, same complex, shared input] STAT1, STAT3.
- IL27RA acts on [activation] STAT2, STAT4, STAT5A.
- IL27RA inhibits (-) [inhibition, same complex, same reaction, shared input] JAK2.
- IL27RA inhibits (-) [inhibition, same complex, shared input] EBI3, IL6ST, JAK1.
- IL27RA inhibits and is inhibited by (-) [inhibition, same complex, shared input] IL27.
- IL27RA is functionally linked, without direction, to [same complex, same reaction, shared input] IL12A, IL12RB2.
- IL27RA is functionally linked, without direction, to [same complex, same reaction] TYK2.
- IL27RA is functionally linked, without direction, to [same reaction] IL12B, IL12RB1.